Curated chemical-gene interactions, Comparative Toxicogenomics Database
Organism: Mus musculus

The compound results in increased expression of protein:
- Bglap, Dspp, Nfic (PMID 22228435)
- Cd86 (PMID 16892068)
- Slc39a10 (PMID 21738690)

The compound results in increased expression of mRNA:
- Dspp (PMID 22228435)
- Slc39a10 (PMID 21738690)
- Slc39a4 (PMID 18020946)

The compound results in decreased expression of mRNA:
- Slc39a13 (PMID 22228435)

Interactions in context:
- [zinc chloride deficiency co-treated with the compound] results in decreased expression of ALPL mRNA (PMID 19913120)
- [zinc chloride co-treated with the compound] results in increased expression of BGLAP mRNA (PMID 19913120)
- [zinc chloride deficiency co-treated with the compound] results in decreased expression of BGLAP mRNA (PMID 19913120)
- 3-cyanoalanine inhibits the reaction [[the compound co-treated with Cyclophosphamide] results in increased expression of CACNA1H protein] (PMID 29129814)
- [the compound co-treated with Cyclophosphamide] results in increased expression of CACNA1H protein (PMID 29129814)
- the compound inhibits the reaction [[Lipopolysaccharides co-treated with Adenosine Triphosphate] results in increased activity of CASP1 protein] (PMID 19130485)
- [zinc chloride deficiency co-treated with the compound] results in decreased expression of COL1A1 mRNA (PMID 19913120)
- the compound promotes the reaction [NFIC protein binds to DSPP promoter] (PMID 22228435)
- 3-cyanoalanine inhibits the reaction [[the compound co-treated with Cyclophosphamide] results in increased expression of EGR1 protein] (PMID 29129814)
- [the compound co-treated with Cyclophosphamide] results in increased expression of EGR1 protein (PMID 29129814)
- the compound inhibits the reaction [FCER1A protein affects the localization of PRKCB protein] (PMID 16818790)
- the compound inhibits the reaction [FCER1A protein affects the localization of RELA protein] (PMID 16818790)
- the compound inhibits the reaction [FCER1A protein results in increased expression of IL6 mRNA] (PMID 16818790)
- the compound inhibits the reaction [FCER1A protein results in increased expression of IL6 protein] (PMID 16818790)
- the compound inhibits the reaction [FCER1A protein results in increased expression of TNF mRNA] (PMID 16818790)
- the compound inhibits the reaction [FCER1A protein results in increased expression of TNF protein] (PMID 16818790)
- the compound inhibits the reaction [FCER1A protein results in increased phosphorylation of IKBKB protein] (PMID 16818790)
- Zinc inhibits the reaction [the compound inhibits the reaction [FCER1A protein affects the localization of RELA protein]] (PMID 16818790)
- Zinc Sulfate inhibits the reaction [the compound inhibits the reaction [FCER1A protein affects the localization of RELA protein]] (PMID 16818790)
- the compound inhibits the reaction [IL2 protein results in increased expression of FOS mRNA] (PMID 20201035)
- the compound inhibits the reaction [GATA1 protein binds to ZFPM1 protein] (PMID 33149232)
- the compound inhibits the reaction [[Lipopolysaccharides co-treated with Adenosine Triphosphate] results in increased cleavage of IL1B protein] (PMID 19130485)
- the compound inhibits the reaction [[Lipopolysaccharides co-treated with Adenosine Triphosphate] results in increased secretion of IL1B protein] (PMID 19130485)
- the compound inhibits the reaction [[Lipopolysaccharides co-treated with Nigericin] results in increased cleavage of IL1B protein] (PMID 19130485)
- the compound inhibits the reaction [[Lipopolysaccharides co-treated with Nigericin] results in increased secretion of IL1B protein] (PMID 19130485)
- zinc chloride inhibits the reaction [the compound inhibits the reaction [[Lipopolysaccharides co-treated with Adenosine Triphosphate] results in increased secretion of IL1B protein]] (PMID 19130485)
- the compound inhibits the reaction [IL2 protein results in increased phosphorylation of MAPK1 protein] (PMID 20201035)
- the compound inhibits the reaction [IL2 protein results in increased phosphorylation of MAPK3 protein] (PMID 20201035)
- the compound promotes the reaction [IL2 protein results in increased phosphorylation of STAT5A protein] (PMID 20201035)
- the compound promotes the reaction [IL2 protein results in increased phosphorylation of STAT5B protein] (PMID 20201035)
- the compound promotes the reaction [dexamethasone 21-methanesulfonate binds to KEAP1 protein] (PMID 15865434)
- the compound inhibits the reaction [1-hydroxy-2-oxo-3,3-bis(2-aminoethyl)-1-triazene results in increased expression of MT1 mRNA] (PMID 14617770)
- the compound inhibits the reaction [1-hydroxy-2-oxo-3,3-bis(2-aminoethyl)-1-triazene results in increased expression of MT2 mRNA] (PMID 14617770)
- the compound inhibits the reaction [MTF1 protein binds to SLC39A10 promoter] (PMID 21738690)
- the compound inhibits the reaction [FK 409 promotes the reaction [OPRM1 protein binds to PRKCG protein]] (PMID 21235400)
- the compound inhibits the reaction [FK 409 promotes the reaction [OPRM1 protein binds to RAF1 protein]] (PMID 21235400)
- the compound inhibits the reaction [S-Nitroso-N-Acetylpenicillamine promotes the reaction [OPRM1 protein binds to PRKCG protein]] (PMID 18652891)
- the compound inhibits the reaction [Zinc promotes the reaction [OPRM1 protein binds to PRKCG protein]] (PMID 18652891)
- the compound inhibits the reaction [Zinc promotes the reaction [OPRM1 protein binds to PRKCG protein binds to RAF1 protein]] (PMID 21235400)
- the compound inhibits the reaction [Zinc promotes the reaction [OPRM1 protein binds to RAF1 protein]] (PMID 21235400)
- the compound inhibits the reaction [zinc chloride results in increased expression of PARP1 protein] (PMID 22253048)
- [zinc chloride deficiency co-treated with the compound] results in decreased expression of PTH1R mRNA (PMID 19913120)
- [zinc chloride co-treated with the compound] results in increased expression of RUNX2 protein (PMID 19913120)
- [zinc chloride deficiency co-treated with the compound] results in decreased expression of RUNX2 mRNA (PMID 19913120)
- [zinc chloride deficiency co-treated with the compound] results in decreased expression of RUNX2 protein (PMID 19913120)
- Dactinomycin inhibits the reaction [the compound results in increased expression of SLC39A10 mRNA] (PMID 21738690)
- Zinc inhibits the reaction [the compound results in increased expression of SLC39A10 mRNA] (PMID 21738690)
- SLC39A5 protein results in decreased susceptibility to the compound (PMID 15322118)
- the compound inhibits the reaction [Botulinum Toxins, Type A results in increased cleavage of SNAP25 protein] (PMID 11181932)
- [zinc chloride co-treated with the compound] results in increased expression of SPP1 mRNA (PMID 19913120)
- [zinc chloride deficiency co-treated with the compound] results in decreased expression of SPP1 mRNA (PMID 19913120)
- 3-cyanoalanine inhibits the reaction [[the compound co-treated with Cyclophosphamide] results in increased expression of USP5 protein] (PMID 29129814)
- [the compound co-treated with Cyclophosphamide] results in increased expression of USP5 protein (PMID 29129814)

Effects on cell and tissue processes:
- [the compound co-treated with Cyclophosphamide] results in increased behavioral response to chemical pain, in Urinary Bladder (PMID 29129814)
- the compound inhibits the reaction [Buthionine Sulfoximine affects cellular zinc ion homeostasis], in Kidney Tubules, Collecting, Cell Line (PMID 33309544)
- the compound inhibits the reaction [zinc chloride results in increased positive regulation of protein homooligomerization], in Cell-Free System (PMID 29298433)
- the compound inhibits the reaction [sodium arsenite results in increased protein localization to cytoplasmic stress granule], in Hippocampus, Neurons, Cell Line, Transformed (PMID 29298433)
- the compound inhibits the reaction [[sodium arsenite results in increased protein localization to cytoplasmic stress granule] which affects the localization of TIA1 protein], in Hippocampus, Neurons, Cell Line, Transformed (PMID 29298433)
- [the compound co-treated with Cyclophosphamide] results in increased sensory perception of pain, in Urinary Bladder (PMID 29129814)
- the compound inhibits the reaction [sodium arsenite results in increased stress granule assembly], in Hippocampus, Neurons, Cell Line, Transformed (PMID 29298433)

Compound: N,N,N',N'-tetrakis(2-pyridylmethyl)ethylenediamine (MeSH C044387)
